Organism: Homo sapiens

Steps (the source gives no order):

(1) Wee1-mediated phosphorylation of Cyclin B1:phospho-Cdc2 complexes
WEE1, a nuclear kinase, phosphorylates cyclin B1:Cdc2 (CCNB1:CDK1) on tyrosine 15 (Y15), inactivating the complex (Parker and Piwnica-Worms 1992, McGowan and Russell 1993, Watanabe et al., 1995). The complex of cyclin B2 and Cdc2 (CCNB2:CDK1) is also phosphorylated on Y15 (Galaktionov and Beach 1991). Two-dimensional gel electrophoresis of protein extracts of cycling human cells has shown that CDK1 triple phosphorylated at T14, Y15, and T161 is the most abundant form of CDK1 that co-immunoprecipitates with CCNA2 or CCNB1, and Y15 phosphorylation of CDK1 was confirmed to be WEE1-dependent (Coulonval et al. 2011).
CCNA:CDK1-mediated phosphorylation of WEE1 inhibiting WEE1 kinase activity and facilitates the activation of CCNB:CDK1 complexes (Deibler and Kirschner 2010).
Inputs: CCNB1:p-T14,T161-CDK1 + ATP
Outputs: CCNB1:p-T14,Y15,T161-CDK1 + ADP
Location: nucleoplasm
Catalyst: Wee1, protein tyrosine kinase activity (EC 2.7.10.2)
Inhibited by: p-S-CCNA:p-T161-CDK1
Where:
  CCNB1:p-T14,T161-CDK1 = complex of p-T14,T161-CDK1, CCNB1
  p-T14,T161-CDK1: with O-phospho-L-threonine at 14, O-phospho-L-threonine at 161
  CCNB1:p-T14,Y15,T161-CDK1 = complex of CCNB1, p-T14,Y15,T161-CDK1
  p-T14,Y15,T161-CDK1: with O-phospho-L-threonine at 161, O-phospho-L-threonine at 14, O4'-phospho-L-tyrosine at 15
  p-S-CCNA:p-T161-CDK1 = any of p-S154-CCNA2:p-T161-CDK1, p-S183-CCNA1:p-T161-CDK1
  p-S154-CCNA2:p-T161-CDK1 = complex of p-S154-CCNA2, p-T161-CDK1
  p-S154-CCNA2: with O-phospho-L-serine at 154
  p-T161-CDK1: with O-phospho-L-threonine at 161
  p-S183-CCNA1:p-T161-CDK1 = complex of p-S183-CCNA1, p-T161-CDK1
  p-S183-CCNA1: with O-phospho-L-serine at 183
References, PMID: 8428596, 1384126, 21900495, 1836978, 20347419, 7743995
Follows, from another pathway: Phosphorylation of Wee1 kinase by Chk1; CAK phosphorylates CDK1 bound to CCNB1
Leads on, in another pathway, to: Dephosphorylation of nuclear Cyclin B1:phospho-Cdc2 (Thr 14, Tyr15) complexes by Cdc25 phosphatases; Translocation of Cyclin B1:phospho-Cdc2 to the cytoplasm

(2) Myt-1 mediated phosphorylation of Cyclin B:Cdc2 complexes
PKMYT1 (Myt1), which localizes preferentially to the endoplasmic reticulum and Golgi complex, phosphorylates CDK1 (Cdc2) on threonine 14 (T14) ( Liu et al., 1997). While the CCNA:CDK2 complex is not inactivated by PKMYT1, PKMYT1 significantly reduces histone H1 kinase activity of the CCNA:CDK1 complex as compared with the mock-treated lysate or lysate in which CDK1 was replaced with the Cdc2-AF, a mutant of CDK2 in which T14 and Y15 are replaced with A and F, respectively (Booher et al. 1997). Therefore, it is the CDK subunit and not the cyclin subunit that determines whether a CDK:cyclin complex is recognized and phosphorylated by PKMYT1 (Booher et al. 1997). In the study of Booher et al. both cyclin A (a synonym for CCNA2) and cyclin A1 (CCNA1) complex with CDK2 are mentioned, and it is not clear which CCNA isoform or if both isoforms were used. Because of a wider use and ubiquitous expression of CCNA2, CCNA2 is annotated as a CCNA set member, while CCNA2 is annotated as a set candidate.
In Drosophila intestinal stem cells and enteroblasts, Myt1 depletion promotes ectopic mitoses in a cyclin A:Cdk1-dependent manner, implicating that Myt1-mediated inhibition of cyclin A:Cdk1 is involved in coupling mitotic exit with differentiation in enteroblasts (Willms et al. 2020).
Inputs: ATP + CCNB:CDK1
Outputs: ADP + CCNB:p-T14-CDK1
Location: cytosol
Catalyst: PKMYT1, protein serine/threonine kinase activity (EC 2.7.11.-)
Where:
  CCNB:CDK1 = complex of CCNB, CDK1
  CCNB = any of CCNB1, CCNB2
  CCNB:p-T14-CDK1 = complex of p-T14-CDK1, CCNB
  p-T14-CDK1: with O-phospho-L-threonine at 14
References, PMID: 33207203, 9001210, 9268380
Follows, from another pathway: Formation of Cyclin B:Cdc2 complexes
Leads on, in another pathway, to: Translocation of Cyclin B1:phospho-Cdc2 complexes to the nucleus

Members (7): CCNA1, CCNA2, CCNB1, CCNB2, CDK1, PKMYT1, WEE1

These steps make up the pathway: G2/M DNA replication checkpoint
Reactome R-HSA-69478

Part of: G2/M Checkpoints

The G2/M DNA replication checkpoint ensures that mitosis is not initiated until DNA replication is complete. If replication is blocked, the DNA replication checkpoint signals to maintain Cyclin B - Cdc2 complexes in their T14Y15 phosphorylated and inactive state. This prevents the phosphorylation of proteins involved in G2/M transition, and prevents mitotic entry.
Failure of these checkpoints results in changes of ploidy: in the case of mitosis without completion of DNA replication, aneuploidy of <2C will result, and the opposite is true if DNA replication is completed more than once in a single cell cycle with an overall increase in ploidy. The mechanism by which unreplicated DNA is first detected by the cell is unknown.